Biotin biosynthesis in Mycobacterium ulcerans (strain Agy99)

Class: Cofactor biosynthesis

Member: 8-amino-7-oxononanoate synthase, gene MUL_1560, UniProt A0PP02, EC 2.3.1.47
  6-carboxyhexanoyl-[ACP] + L-alanine + H(+) = (8S)-8-amino-7-oxononanoate + holo-[ACP] + CO2 [RHEA:42288]
  Cofactors: pyridoxal 5'-phosphate
  Function: Catalyzes the decarboxylative condensation of pimeloyl-[acyl-carrier protein] and L-alanine to produce 8-amino-7-oxononanoate (AON), [acyl-carrier protein], and carbon dioxide.

Sub-pathway: biotin from 7,8-diaminononanoate
Step 1 of 2: ATP-dependent dethiobiotin synthetase BioD, gene bioD (MUL_1561), UniProt A0PP03, EC 6.3.3.3
  (7R,8S)-7,8-diammoniononanoate + CO2 + ATP = (4R,5S)-dethiobiotin + ADP + phosphate + 3 H(+) [RHEA:15805]
  Cofactors: Mg(2+)
  Location: Cytoplasm
  Function: Catalyzes a mechanistically unusual reaction, the ATP-dependent insertion of CO2 between the N7 and N8 nitrogen atoms of 7,8-diaminopelargonic acid (DAPA, also called 7,8-diammoniononanoate) to form a ureido ring.
  Evidence for the pathway: by sequence model
Step 2 of 2: Biotin synthase, gene bioB (MUL_1563), UniProt A0PP05, EC 2.8.1.6
  (4R,5S)-dethiobiotin + (sulfur carrier)-SH + 2 reduced [2Fe-2S]-[ferredoxin] + 2 S-adenosyl-L-methionine = (sulfur carrier)-H + biotin + 2 5'-deoxyadenosine + 2 L-methionine + 2 oxidized [2Fe-2S]-[ferredoxin] [RHEA:22060]
  Cofactors: [4Fe-4S] cluster, [2Fe-2S] cluster
  Function: Catalyzes the conversion of dethiobiotin (DTB) to biotin by the insertion of a sulfur atom into dethiobiotin via a radical-based mechanism.
  Evidence for the pathway: by sequence model
